Hap1 (MGI:MGI:1261831)
GO-CAM causal activity model. Organism: Mus musculus.

Annotated activities:
- Hap1 acts causally upstream of or within vesicle transport along microtubule [mutant phenotype: PMID 15242649]
- Hap1 acts causally upstream of or within positive regulation of non-motile cilium assembly (occurs in neuron) [mutant phenotype: PMID 21985783]
- Hap1 has protein binding; input Dctn1 [physical interaction: PMID 15242649]
- Hap1 has protein binding; input Htt [physical interaction: PMID 15242649]
Other statements:
- Hap1 (located in centriole (part of neuron)) [direct assay: PMID 21985783]
- Hap1 (located in cytoplasmic vesicle) [direct assay: PMID 15242649]